Sitosterol (cpd01210) in ModelSEED biochemistry

formula C29H50O, charge 0, mass 414.0; SMILES CC[C@H](CC[C@@H](C)[C@H]1CC[C@H]2[C@@H]3CC=C4C[C@@H](O)CC[C@]4(C)[C@H]3CC[C@]12C)C(C)C; InChIKey KZJWDPNRJALLNS-VJSFXXLFSA-N

Synonyms: (-)-beta-Sitosterol; (24R)-Ethylcholest-5-en-3beta-ol; (24R)-Stigmast-5-en-3beta-ol; (3beta)-Stigmast-5-en-3-ol; 22,23-Dihydrostigmasterol; 22,23-dihydrostigmasterol; 24alpha-Ethylcholesterol; Azuprostat

KEGG C01753; MetaCyc CPD-4143; ChEBI 27693

Formed in:
- NADPH + H+ + Isofucosterol <=> NADP + Sitosterol (rxn07319, EC 1.3.1.72)
- NADPH + H+ + delta24-25-sitosterol => NADP + Sitosterol (rxn23908)
- 2 H+ + delta24-25-sitosterol <=> Sitosterol (rxn30822)
- NADPH + H+ + Stigmasterol => NADP + Sitosterol (rxn30827)
- NADPH + H+ + delta5-Avenasterol => NADP + Sitosterol (rxn32309, EC 1.3.1.72)
- H2O [inside] + ATP [inside] + Sitosterol [inside] => ADP [inside] + Phosphate [inside] + H+ [inside] + Sitosterol [outside] (rxn50944)
- H2O + 3-O-beta-D-glucosyl-beta-sitosterol => D-Glucose + Sitosterol (rxn55176)
- Sitosterol [outside] <=> Sitosterol [inside] (rxn56980)
- S-Adenosyl-L-methionine + Campesterol <=> S-Adenosyl-homocysteine + H+ + Sitosterol (rxn57009)
Consumed in:
- Sitosterol <=> 2 H+ + Stigmasterol (rxn07320)
- Sitosterol + UDP-GLUCOSE <=> UDP + H+ + 3-O-beta-D-glucosyl-beta-sitosterol (rxn22420, EC 2.4.1.173)
- NAD + Sitosterol <=> NADH + H+ + 3-oxo-24-ethyl-cholest-5-ene (rxn23184, EC 1.1.1.145)
- NADPH + O2 + H+ + Sitosterol => 2 H2O + NADP + Stigmasterol (rxn23911, EC 1.3.1.-)
- NADPH + O2 + H+ + Sitosterol => H2O + NADP + (22alpha)-hydroxy-sitosterol (rxn24493, EC 1.14.13.-)
- NADPH + O2 + Sitosterol => NADP + (22alpha)-hydroxy-sitosterol (rxn30932)
- UDP-glucose + Sitosterol <=> UDP + H+ + 3-O-beta-D-glucosyl-beta-sitosterol (rxn37111, EC 2.4.1.173)
- O2 + Sitosterol + Reduced flavin <=> H2O + H+ + Flavin + (22alpha)-hydroxy-sitosterol (rxn43145)
- O2 + Sitosterol + Reduced flavin <=> 2 H2O + H+ + Stigmasterol + Flavin (rxn48047)
- O2 + Sitosterol + reduced [NADPH--hemoprotein reductase] <=> H2O + H+ + (22alpha)-hydroxy-sitosterol + oxidized [NADPH--hemoprotein reductase] (rxn56848)